Pterin metabolism

Functional roles, each with the reactions it catalyses.

GTP cyclohydrolase I (EC 3.5.4.16) type 1
  rxn00299: H2O + GTP => Formate + H+ + 7,8-Dihydroneopterin 3'-triphosphate
  rxn00302: H2O + GTP <=> Formamidopyrimidine nucleoside triphosphate
  rxn03174: 2,5-Diamino-6-(5'-triphosphoryl-3',4'-trihydroxy-2'-oxopentyl)- amino-4-oxopyrimidine => H2O + 7,8-Dihydroneopterin 3'-triphosphate
  rxn03419: H2O + Formamidopyrimidine nucleoside triphosphate <=> Formate + H+ + 2,5-Diaminopyrimidine nucleoside triphosphate
  rxn03421: 2,5-Diaminopyrimidine nucleoside triphosphate <=> 2,5-Diamino-6-(5'-triphosphoryl-3',4'-trihydroxy-2'-oxopentyl)- amino-4-oxopyrimidine
GTP cyclohydrolase I (EC 3.5.4.16) type 2
  rxn00299: H2O + GTP => Formate + H+ + 7,8-Dihydroneopterin 3'-triphosphate
  rxn00302: H2O + GTP <=> Formamidopyrimidine nucleoside triphosphate
  rxn03174: 2,5-Diamino-6-(5'-triphosphoryl-3',4'-trihydroxy-2'-oxopentyl)- amino-4-oxopyrimidine => H2O + 7,8-Dihydroneopterin 3'-triphosphate
  rxn03419: H2O + Formamidopyrimidine nucleoside triphosphate <=> Formate + H+ + 2,5-Diaminopyrimidine nucleoside triphosphate
  rxn03421: 2,5-Diaminopyrimidine nucleoside triphosphate <=> 2,5-Diamino-6-(5'-triphosphoryl-3',4'-trihydroxy-2'-oxopentyl)- amino-4-oxopyrimidine
6-pyruvoyl tetrahydrobiopterin synthase (EC 4.2.3.12)
  rxn02986: 7,8-Dihydroneopterin 3'-triphosphate <=> Triphosphate + 6-Pyruvoyltetrahydropterin
Phenylalanine-4-hydroxylase (EC 1.14.16.1)
  rxn01315: O2 + L-Phenylalanine + Tetrahydrobiopterin => H2O + L-Tyrosine + Dihydrobiopterin
  rxn04989: O2 + L-Phenylalanine + Tetrahydrobiopterin => L-Tyrosine + 4a-Hydroxytetrahydrobiopterin
Pterin-4-alpha-carbinolamine dehydratase (EC 4.2.1.96)
  rxn03236: 4a-Hydroxytetrahydrobiopterin <=> H2O + Dihydrobiopterin

Class: Cofactors, Vitamins, Prosthetic Groups, Pigments > Folate and pterines